HMGCLL1 (Homo sapiens): relations recorded in Comparative Toxicogenomics Database
Pathway Commons computed the links between genes from records about chemicals. Many just mean that two genes share a chemical or a treatment in the cited papers.

HMGCLL1 has its expression controlled by NOG [PMID 27188386].
HMGCLL1 is affected by (+)-catechin [PMID 24763279]; N(alpha)-methyl-L-tryptophan [PMID 31054353]; aflatoxin B1 [PMID 27153756]; benzo[a]pyrene [PMID 27901495]; bis(2-ethylhexyl) phthalate [PMID 31163220]; dorsomorphin [PMID 27188386]; entinostat [PMID 26272509, 27188386]; folic acid [PMID 21867686, 25629700]; methylmercury chloride [PMID 28001369]; p-chloromercuribenzoic acid [PMID 27188386]; panobinostat [PMID 26272509, 27188386]; silicon dioxide [PMID 25895662]; sunitinib [PMID 31533062]; trichostatin A [PMID 24935251, 26272509, 27188386]; triclosan [PMID 30510588]; valproic acid [PMID 23179753, 28001369].